# CXCR4 Signaling Pathway (SMP0064625, PW065635)

Organism: Homo sapiens
Category: Protein Pathway / Cytokine Signaling; Immunological; Pathogen-Activated Signaling; Kinase Signaling; Gene Regulatory; Cellular Response

## Description
CXCR4 is a chemokine G-protein-coupled receptor. Chemokine receptors couple to the pertussis toxin-sensitive Gi proteins. It is involved in organogenesis, hematopoiesis, and the immune response. Chemokine stromal cell-derived factor 1 (SDF-1) binds CXCR4. CXCR4 is also a co-receptor for HIV and is involved in the metastasis of some cancers. Pertussis toxin ADP-ribosylates guanine nucleotide binding protein alpha inhibiting (Gai) proteins inhibiting GPCR/Gi coupling. Activated Gai inhibits adenylyl cyclase and activates tyrosine kinases, while activated guanine nucleotide binding protein beta and gamma activate PI3K - regulating gene transcription, cell migration, and cell adhesion. PLC is activated to cause the cleavage of PIP2 to IP3 and DG. This leads to the increase of calcium from the endoplasmic reticulum and the activation of protein kinase C.

## Reactions
1. Transport: Calcium [Endoplasmic Reticulum] => Calcium [Cytoplasm]

## Regulation
C-X-C chemokine receptor type 4 (CXCR4) activates (+) Gαi
Stromal cell-derived factor 1 (CXCL12) activates (+) C-X-C chemokine receptor type 4 (CXCR4)
C-X-C chemokine receptor type 4 (CXCR4) activates (+) GNB1, GNGT1 (GNB1, GNGT1)
RAF proto-oncogene serine/threonine-protein kinase (RAF1) activates (+) Dual specificity mitogen-activated protein kinase kinase 1 (MAP2K1)
GNB1, GNGT1 (GNGT1, GNB1) activates (+) GTPase HRas (HRAS)
Dual specificity mitogen-activated protein kinase kinase 1 (MAP2K1) activates (+) ERK1, ERK2 (MAPK3, MAPK1)
Phosphatidylinositol 4-phosphate 3-kinase C2 domain-containing subunit gamma activates (+) FAK, PYK2, CRK, PAXILLIN (PXN, CRK, PTK2B, PTK2)
Gαi activates (+) Phosphatidylinositol 4-phosphate 3-kinase C2 domain-containing subunit gamma
GNB1, GNGT1 (GNB1, GNGT1) activates (+) Phosphatidylinositol 4-phosphate 3-kinase C2 domain-containing subunit gamma
FAK, PYK2, CRK, PAXILLIN (PXN, CRK, PTK2B, PTK2) activates (+) Breast cancer anti-estrogen resistance protein 1 (BCAR1)
PI3K activates (+) NFKB (NFKB1, NFKBIA)
GNB1, GNGT1 (GNB1, GNGT1) activates (+) PI3K
PIP2 activates (+) DG
C-X-C chemokine receptor type 4 (CXCR4) activates (+) [PIP2:PLCG1, GNAQ]
DG activates (+) [DG:PKC:Calcium]
Calcium activates (+) [DG:PKC:Calcium]
[PIP2:PLCG1, GNAQ] activates (+) IP3
GTPase HRas (HRAS) activates (+) RAF proto-oncogene serine/threonine-protein kinase (RAF1)

## Proteins
Guanine nucleotide-binding protein G(T) subunit gamma-T1 (GNGT1, P63211); Guanine nucleotide-binding protein G(i) subunit alpha-1 (GNAI1, P63096); Protein-tyrosine kinase 2-beta (PTK2B, Q14289); Focal adhesion kinase 1 (PTK2, Q05397); NF-kappa-B inhibitor alpha (NFKBIA, P25963); Dual specificity mitogen-activated protein kinase kinase 1 (MAP2K1, Q02750); Guanine nucleotide-binding protein G(q) subunit alpha (GNAQ, P50148); Mitogen-activated protein kinase 3 (MAPK3, P27361); Phosphatidylinositol-4-phosphate 3-kinase C2 domain-containing subunit gamma (PIK3C2G, O75747); Paxillin (PXN, P49023); Mitogen-activated protein kinase 1 (MAPK1, P28482); Breast cancer anti-estrogen resistance protein 1 (BCAR1, P56945); Guanine nucleotide-binding protein G(I)/G(S)/G(T) subunit beta-1 (GNB1, P62873); Stromal cell-derived factor 1 (CXCL12, P48061); RAF proto-oncogene serine/threonine-protein kinase (RAF1, P04049); 1-phosphatidylinositol 4,5-bisphosphate phosphodiesterase gamma-1 (PLCG1, P19174); Nuclear factor NF-kappa-B p105 subunit (NFKB1, P19838); C-X-C chemokine receptor type 4 (CXCR4, P61073); PI3K; PKC; Adapter molecule crk (CRK, P46108); GTPase HRas (HRAS, P01112)

## Metabolites
Calcium; DG; IP3; PIP2; Phosphate

## References
PMID 17169327, PMID 21705626, PMID 16725153, PMID 7490086, PMID 16626895, PMID 9879064, PMID 10452968, PMID 8329116, PMID 11230166, PMID 14702039, PMID 12853948